Protein complexes predicted from mass spectrometry experiments, hu.MAP 3.0, confidence level 2 of 6 (1 is the highest)
Organism: Homo sapiens

Complex 05708.1: TPR, MAD2L1BP, EPM2AIP1, PYROXD1, PYM1, MAD1L1
Complex 05709.1: SCGB1D1, OR13C3, MUCL1
Complex 05710.1: PLD2, DNAJA2, AHR, RADX, TANGO6, SQOR
Complex 05711.1: DDX5, CAPRIN1, FOCAD, MTDH, CCDC124, LSG1, AVEN, NOB1
Complex 05712.1: NUP62, RANBP2, SUMO1, Q99666, NXF1
Complex 05713.1: HDAC3, TBL1X, NCOR1, GPS2, ANKRD11, WDR87, TBL1Y, TBL1XR1, SETD5, NCOR2
Complex 05714.1: MAP1A, NOXO1
Complex 05715.1: TNP2, PPP1R10, FAF1
Complex 05716.1: PCNT, PCM1, CEP68, LRRCC1
Complex 05717.1: TRAFD1, GET3, UBL4A
Complex 05718.1: PLOD3, COL5A2, COL5A1, COL9A2, COLGALT1, RITA1, COL21A1
Complex 05719.1: PDLIM1, ACTN4, ACTN1, ACTN2, HORMAD2
Complex 05720.1: RNF139, CMTM5
Complex 05721.1: SYNCRIP, DUSP11, HNRNPL, MATR3, SUGP2, APOBEC3B
Complex 05722.1: SAP18, RNPS1, SETD2, GPATCH8, ACIN1
Complex 05723.1: MYH11, DOC2A, TTC21B
Complex 05724.1: NECAB2, NECAB1, NECAB3
Complex 05725.1: LIMK1, RXFP2
Complex 05726.1: RAB43, WHAMM
Complex 05727.1: HNRNPF, TARDBP, NUDT16L1
Complex 05728.1: PNPLA1, APOO
Complex 05729.1: PTGR1, STING1, DCPH1
Complex 05730.1: SPRR1B, NDST2
Complex 05731.1: FAM170A, ZNG1F, ZNF358
Complex 05732.1: BEND7, MBD3L1, ZNF639
Complex 05733.1: UBE2R2, OGFOD1, PGAP2, NFU1
Complex 05734.1: FDXR, PPOX, PDPR, FOXRED1, NARS2
Complex 05735.1: TTR, CIRSR, IFI27L1
Complex 05736.1: RFLNB, FBLIM1
Complex 05737.1: POTEF, ACTBL2, LRRC20
Complex 05738.1: ATP5F1B, ATP5F1D, ATP5MC3, ATP5F1E
Complex 05739.1: TIMM10, PRR27, TIMM9
Complex 05740.1: SAP18, NKTR, EIF4A3, ZC3H14, GPALPP1, PNN, GPATCH8, CCDC9
Complex 05741.1: ST7L, ZNRF4, DAGLA
Complex 05742.1: IL2RG, SCAMP4, REEP6, PRRT1
Complex 05743.1: SUSD5, AMZ1, M1AP
Complex 05744.1: TATDN1, ABHD11, MRM2
Complex 05745.1: NCBP1, PABPC1L, GSPT2, PUM2, PAIP2, MKRN2, PAIP1, MKRN1, PAIP2B
Complex 05746.1: ICAM1, NAXD, NMNAT2, RSPH14
Complex 05747.1: KIT, ZNF268, MOSPD1, EDAR
